Reaction: NADH (MNXM10) + H(+) (MNXM1) + cholesterol (MNXM726122) + O2 (MNXM735438) = 26-hydroxycholesterol (MNXM1363871) + NAD(+) (MNXM8) + H2O (WATER)
Mass and charge balanced.

The same reaction in each source database:
- ModelSEED: NADH + O2 + H+ + Cholesterol = H2O + NAD + 26-Hydroxycholesterol

Names: cholesterol C26-monooxygenase; RXN-12701.c
EC numbers: 1.14.13.-
Source identifiers: ModelSEED rxn23117
MetaNetX MNXR176487
